alpha-pinene (part 3 of 25)
Homo sapiens, Comparative Toxicogenomics Database, MeSH C005451

- [Air Pollutants results in increased abundance of [Acrolein co-treated with methacrylaldehyde co-treated with alpha-pinene co-treated with Ozone]] which results in increased oxidation of ATP6V0A1 mRNA (PMID 32699268)
- [Acrolein co-treated with methacrylaldehyde co-treated with alpha-pinene co-treated with Ozone] results in increased oxidation of ATP6V0D1 mRNA (PMID 32699268)
- [Air Pollutants results in increased abundance of [Acrolein co-treated with methacrylaldehyde co-treated with alpha-pinene co-treated with Ozone]] which results in increased oxidation of ATP6V0D1 mRNA (PMID 32699268)
- [Acrolein co-treated with methacrylaldehyde co-treated with alpha-pinene co-treated with Ozone] results in decreased expression of ATP6V1B2 mRNA (PMID 32699268)
- [Air Pollutants results in increased abundance of [Acrolein co-treated with methacrylaldehyde co-treated with alpha-pinene co-treated with Ozone]] which results in decreased expression of ATP6V1B2 mRNA (PMID 32699268)
- [Acrolein co-treated with methacrylaldehyde co-treated with alpha-pinene co-treated with Ozone] results in increased oxidation of ATP6V1D mRNA (PMID 32699268)
- [Air Pollutants results in increased abundance of [Acrolein co-treated with methacrylaldehyde co-treated with alpha-pinene co-treated with Ozone]] which results in increased oxidation of ATP6V1D mRNA (PMID 32699268)
- [Acrolein co-treated with methacrylaldehyde co-treated with alpha-pinene co-treated with Ozone] results in decreased expression of ATPAF1 mRNA (PMID 32699268)
- [Air Pollutants results in increased abundance of [Acrolein co-treated with methacrylaldehyde co-treated with alpha-pinene co-treated with Ozone]] which results in decreased expression of ATPAF1 mRNA (PMID 32699268)
- [Acrolein co-treated with methacrylaldehyde co-treated with alpha-pinene co-treated with Ozone] results in decreased expression of ATRX mRNA (PMID 32699268)
- [Air Pollutants results in increased abundance of [Acrolein co-treated with methacrylaldehyde co-treated with alpha-pinene co-treated with Ozone]] which results in decreased expression of ATRX mRNA (PMID 32699268)
- [Acrolein co-treated with methacrylaldehyde co-treated with alpha-pinene co-treated with Ozone] results in decreased expression of ATXN1L mRNA (PMID 32699268)
- [Air Pollutants results in increased abundance of [Acrolein co-treated with methacrylaldehyde co-treated with alpha-pinene co-treated with Ozone]] which results in decreased expression of ATXN1L mRNA (PMID 32699268)
- [Acrolein co-treated with methacrylaldehyde co-treated with alpha-pinene co-treated with Ozone] results in decreased expression of ATXN7L3 mRNA (PMID 32699268)
- [Air Pollutants results in increased abundance of [Acrolein co-treated with methacrylaldehyde co-treated with alpha-pinene co-treated with Ozone]] which results in decreased expression of ATXN7L3 mRNA (PMID 32699268)
- [Acrolein co-treated with methacrylaldehyde co-treated with alpha-pinene co-treated with Ozone] results in increased expression of AURKA mRNA (PMID 32699268)
- [Air Pollutants results in increased abundance of [Acrolein co-treated with methacrylaldehyde co-treated with alpha-pinene co-treated with Ozone]] which results in increased expression of AURKA mRNA (PMID 32699268)
- [Acrolein co-treated with methacrylaldehyde co-treated with alpha-pinene co-treated with Ozone] results in increased oxidation of AZIN1 mRNA (PMID 32699268)
- [Air Pollutants results in increased abundance of [Acrolein co-treated with methacrylaldehyde co-treated with alpha-pinene co-treated with Ozone]] which results in increased oxidation of AZIN1 mRNA (PMID 32699268)
- [Acrolein co-treated with methacrylaldehyde co-treated with alpha-pinene co-treated with Ozone] results in increased expression of B3GALNT1 mRNA (PMID 32699268)
- [Air Pollutants results in increased abundance of [Acrolein co-treated with methacrylaldehyde co-treated with alpha-pinene co-treated with Ozone]] which results in increased expression of B3GALNT1 mRNA (PMID 32699268)
- [Acrolein co-treated with methacrylaldehyde co-treated with alpha-pinene co-treated with Ozone] results in increased expression of B4GALT2 mRNA (PMID 32699268)
- [Air Pollutants results in increased abundance of [Acrolein co-treated with methacrylaldehyde co-treated with alpha-pinene co-treated with Ozone]] which results in increased expression of B4GALT2 mRNA (PMID 32699268)
- [Acrolein co-treated with methacrylaldehyde co-treated with alpha-pinene co-treated with Ozone] results in increased expression of B4GALT4 mRNA (PMID 32699268)
- [Air Pollutants results in increased abundance of [Acrolein co-treated with methacrylaldehyde co-treated with alpha-pinene co-treated with Ozone]] which results in increased expression of B4GALT4 mRNA (PMID 32699268)
- [Acrolein co-treated with methacrylaldehyde co-treated with alpha-pinene co-treated with Ozone] results in increased oxidation of B4GALT7 mRNA (PMID 32699268)
- [Air Pollutants results in increased abundance of [Acrolein co-treated with methacrylaldehyde co-treated with alpha-pinene co-treated with Ozone]] which results in increased oxidation of B4GALT7 mRNA (PMID 32699268)
- [Acrolein co-treated with methacrylaldehyde co-treated with alpha-pinene co-treated with Ozone] results in increased oxidation of BACH1 mRNA (PMID 32699268)
- [Air Pollutants results in increased abundance of [Acrolein co-treated with methacrylaldehyde co-treated with alpha-pinene co-treated with Ozone]] which results in increased oxidation of BACH1 mRNA (PMID 32699268)
- [Acrolein co-treated with methacrylaldehyde co-treated with alpha-pinene co-treated with Ozone] results in decreased expression of BAG1 mRNA (PMID 32699268)
- [Air Pollutants results in increased abundance of [Acrolein co-treated with methacrylaldehyde co-treated with alpha-pinene co-treated with Ozone]] which results in decreased expression of BAG1 mRNA (PMID 32699268)
- [Acrolein co-treated with methacrylaldehyde co-treated with alpha-pinene co-treated with Ozone] results in increased oxidation of BAIAP2 mRNA (PMID 32699268)
- [Air Pollutants results in increased abundance of [Acrolein co-treated with methacrylaldehyde co-treated with alpha-pinene co-treated with Ozone]] which results in increased oxidation of BAIAP2 mRNA (PMID 32699268)
- [Acrolein co-treated with methacrylaldehyde co-treated with alpha-pinene co-treated with Ozone] results in increased oxidation of BAX mRNA (PMID 32699268)
- [Air Pollutants results in increased abundance of [Acrolein co-treated with methacrylaldehyde co-treated with alpha-pinene co-treated with Ozone]] which results in increased oxidation of BAX mRNA (PMID 32699268)
- [Acrolein co-treated with methacrylaldehyde co-treated with alpha-pinene co-treated with Ozone] results in decreased expression of BAZ2B mRNA (PMID 32699268)
- [Air Pollutants results in increased abundance of [Acrolein co-treated with methacrylaldehyde co-treated with alpha-pinene co-treated with Ozone]] which results in decreased expression of BAZ2B mRNA (PMID 32699268)
- [Acrolein co-treated with methacrylaldehyde co-treated with alpha-pinene co-treated with Ozone] results in increased expression of BBC3 mRNA (PMID 32699268)
- [Air Pollutants results in increased abundance of [Acrolein co-treated with methacrylaldehyde co-treated with alpha-pinene co-treated with Ozone]] which results in increased expression of BBC3 mRNA (PMID 32699268)
- [Acrolein co-treated with methacrylaldehyde co-treated with alpha-pinene co-treated with Ozone] results in decreased expression of BBX mRNA (PMID 32699268)
- [Air Pollutants results in increased abundance of [Acrolein co-treated with methacrylaldehyde co-treated with alpha-pinene co-treated with Ozone]] which results in decreased expression of BBX mRNA (PMID 32699268)
- [Acrolein co-treated with methacrylaldehyde co-treated with alpha-pinene co-treated with Ozone] results in increased oxidation of BCAR3 mRNA (PMID 32699268)
- [Air Pollutants results in increased abundance of [Acrolein co-treated with methacrylaldehyde co-treated with alpha-pinene co-treated with Ozone]] which results in increased oxidation of BCAR3 mRNA (PMID 32699268)
- [Acrolein co-treated with methacrylaldehyde co-treated with alpha-pinene co-treated with Ozone] results in decreased expression of BCAS3 mRNA (PMID 32699268)
- [Air Pollutants results in increased abundance of [Acrolein co-treated with methacrylaldehyde co-treated with alpha-pinene co-treated with Ozone]] which results in decreased expression of BCAS3 mRNA (PMID 32699268)
- [Acrolein co-treated with methacrylaldehyde co-treated with alpha-pinene co-treated with Ozone] results in increased oxidation of BCKDHA mRNA (PMID 32699268)
- [Air Pollutants results in increased abundance of [Acrolein co-treated with methacrylaldehyde co-treated with alpha-pinene co-treated with Ozone]] which results in increased oxidation of BCKDHA mRNA (PMID 32699268)
- [Acrolein co-treated with methacrylaldehyde co-treated with alpha-pinene co-treated with Ozone] results in decreased expression of BCL2L11 mRNA (PMID 32699268)
- [Air Pollutants results in increased abundance of [Acrolein co-treated with methacrylaldehyde co-treated with alpha-pinene co-treated with Ozone]] which results in decreased expression of BCL2L11 mRNA (PMID 32699268)
- [Acrolein co-treated with methacrylaldehyde co-treated with alpha-pinene co-treated with Ozone] results in increased oxidation of BCLAF1 mRNA (PMID 32699268)
- [Air Pollutants results in increased abundance of [Acrolein co-treated with methacrylaldehyde co-treated with alpha-pinene co-treated with Ozone]] which results in increased oxidation of BCLAF1 mRNA (PMID 32699268)
- [Acrolein co-treated with methacrylaldehyde co-treated with alpha-pinene co-treated with Ozone] results in increased oxidation of BCOR mRNA (PMID 32699268)
- [Air Pollutants results in increased abundance of [Acrolein co-treated with methacrylaldehyde co-treated with alpha-pinene co-treated with Ozone]] which results in increased oxidation of BCOR mRNA (PMID 32699268)
- [Acrolein co-treated with methacrylaldehyde co-treated with alpha-pinene co-treated with Ozone] results in decreased expression of BEST1 mRNA (PMID 32699268)
- [Air Pollutants results in increased abundance of [Acrolein co-treated with methacrylaldehyde co-treated with alpha-pinene co-treated with Ozone]] which results in decreased expression of BEST1 mRNA (PMID 32699268)
- [Acrolein co-treated with methacrylaldehyde co-treated with alpha-pinene co-treated with Ozone] results in decreased expression of BIVM mRNA (PMID 32699268)
- [Air Pollutants results in increased abundance of [Acrolein co-treated with methacrylaldehyde co-treated with alpha-pinene co-treated with Ozone]] which results in decreased expression of BIVM mRNA (PMID 32699268)
- [Acrolein co-treated with methacrylaldehyde co-treated with alpha-pinene co-treated with Ozone] results in decreased expression of BLM mRNA (PMID 32699268)
- [Air Pollutants results in increased abundance of [Acrolein co-treated with methacrylaldehyde co-treated with alpha-pinene co-treated with Ozone]] which results in decreased expression of BLM mRNA (PMID 32699268)
- [Acrolein co-treated with methacrylaldehyde co-treated with alpha-pinene co-treated with Ozone] results in increased oxidation of BLOC1S5 mRNA (PMID 32699268)
- [Air Pollutants results in increased abundance of [Acrolein co-treated with methacrylaldehyde co-treated with alpha-pinene co-treated with Ozone]] which results in increased oxidation of BLOC1S5 mRNA (PMID 32699268)
- [Acrolein co-treated with methacrylaldehyde co-treated with alpha-pinene co-treated with Ozone] results in increased oxidation of BLOC1S5-TXNDC5 mRNA (PMID 32699268)
- [Air Pollutants results in increased abundance of [Acrolein co-treated with methacrylaldehyde co-treated with alpha-pinene co-treated with Ozone]] which results in increased oxidation of BLOC1S5-TXNDC5 mRNA (PMID 32699268)
- [Acrolein co-treated with methacrylaldehyde co-treated with alpha-pinene co-treated with Ozone] results in decreased expression of and results in increased oxidation of BLTP1 mRNA (PMID 32699268)
- [Air Pollutants results in increased abundance of [Acrolein co-treated with methacrylaldehyde co-treated with alpha-pinene co-treated with Ozone]] which results in decreased expression of and results in increased oxidation of BLTP1 mRNA (PMID 32699268)
- [Acrolein co-treated with methacrylaldehyde co-treated with alpha-pinene co-treated with Ozone] results in increased expression of BMP1 mRNA (PMID 32699268)
- [Air Pollutants results in increased abundance of [Acrolein co-treated with methacrylaldehyde co-treated with alpha-pinene co-treated with Ozone]] which results in increased expression of BMP1 mRNA (PMID 32699268)
- [Acrolein co-treated with methacrylaldehyde co-treated with alpha-pinene co-treated with Ozone] results in decreased expression of BNIP3L mRNA (PMID 32699268)
- [Air Pollutants results in increased abundance of [Acrolein co-treated with methacrylaldehyde co-treated with alpha-pinene co-treated with Ozone]] which results in decreased expression of BNIP3L mRNA (PMID 32699268)
- [Acrolein co-treated with methacrylaldehyde co-treated with alpha-pinene co-treated with Ozone] results in increased expression of BOD1 mRNA (PMID 32699268)
- [Air Pollutants results in increased abundance of [Acrolein co-treated with methacrylaldehyde co-treated with alpha-pinene co-treated with Ozone]] which results in increased expression of BOD1 mRNA (PMID 32699268)
- [Acrolein co-treated with methacrylaldehyde co-treated with alpha-pinene co-treated with Ozone] results in increased expression of BORA mRNA (PMID 32699268)
- [Air Pollutants results in increased abundance of [Acrolein co-treated with methacrylaldehyde co-treated with alpha-pinene co-treated with Ozone]] which results in increased expression of BORA mRNA (PMID 32699268)
- [Acrolein co-treated with methacrylaldehyde co-treated with alpha-pinene co-treated with Ozone] results in decreased expression of BPTF mRNA (PMID 32699268)
- [Air Pollutants results in increased abundance of [Acrolein co-treated with methacrylaldehyde co-treated with alpha-pinene co-treated with Ozone]] which results in decreased expression of BPTF mRNA (PMID 32699268)
- [Acrolein co-treated with methacrylaldehyde co-treated with alpha-pinene co-treated with Ozone] results in decreased expression of BRCA1 mRNA (PMID 32699268)
- [Air Pollutants results in increased abundance of [Acrolein co-treated with methacrylaldehyde co-treated with alpha-pinene co-treated with Ozone]] which results in decreased expression of BRCA1 mRNA (PMID 32699268)
- [Acrolein co-treated with methacrylaldehyde co-treated with alpha-pinene co-treated with Ozone] results in decreased expression of BRD1 mRNA (PMID 32699268)
- [Air Pollutants results in increased abundance of [Acrolein co-treated with methacrylaldehyde co-treated with alpha-pinene co-treated with Ozone]] which results in decreased expression of BRD1 mRNA (PMID 32699268)
- [Acrolein co-treated with methacrylaldehyde co-treated with alpha-pinene co-treated with Ozone] results in decreased expression of and results in increased oxidation of BRD2 mRNA (PMID 32699268)
- [Air Pollutants results in increased abundance of [Acrolein co-treated with methacrylaldehyde co-treated with alpha-pinene co-treated with Ozone]] which results in decreased expression of and results in increased oxidation of BRD2 mRNA (PMID 32699268)
- [Acrolein co-treated with methacrylaldehyde co-treated with alpha-pinene co-treated with Ozone] results in decreased expression of and results in increased oxidation of BRD8 mRNA (PMID 32699268)
- [Air Pollutants results in increased abundance of [Acrolein co-treated with methacrylaldehyde co-treated with alpha-pinene co-treated with Ozone]] which results in decreased expression of and results in increased oxidation of BRD8 mRNA (PMID 32699268)
- [Acrolein co-treated with methacrylaldehyde co-treated with alpha-pinene co-treated with Ozone] results in increased oxidation of BROX mRNA (PMID 32699268)
- [Air Pollutants results in increased abundance of [Acrolein co-treated with methacrylaldehyde co-treated with alpha-pinene co-treated with Ozone]] which results in increased oxidation of BROX mRNA (PMID 32699268)
- [Acrolein co-treated with methacrylaldehyde co-treated with alpha-pinene co-treated with Ozone] results in decreased expression of BSDC1 mRNA (PMID 32699268)
- [Air Pollutants results in increased abundance of [Acrolein co-treated with methacrylaldehyde co-treated with alpha-pinene co-treated with Ozone]] which results in decreased expression of BSDC1 mRNA (PMID 32699268)
- [Acrolein co-treated with methacrylaldehyde co-treated with alpha-pinene co-treated with Ozone] results in increased oxidation of BSG mRNA (PMID 32699268)
- [Air Pollutants results in increased abundance of [Acrolein co-treated with methacrylaldehyde co-treated with alpha-pinene co-treated with Ozone]] which results in increased oxidation of BSG mRNA (PMID 32699268)
- [Acrolein co-treated with methacrylaldehyde co-treated with alpha-pinene co-treated with Ozone] results in decreased expression of BTBD3 mRNA (PMID 32699268)
- [Air Pollutants results in increased abundance of [Acrolein co-treated with methacrylaldehyde co-treated with alpha-pinene co-treated with Ozone]] which results in decreased expression of BTBD3 mRNA (PMID 32699268)
- [Acrolein co-treated with methacrylaldehyde co-treated with alpha-pinene co-treated with Ozone] results in decreased expression of and results in increased oxidation of BTBD7 mRNA (PMID 32699268)
- [Air Pollutants results in increased abundance of [Acrolein co-treated with methacrylaldehyde co-treated with alpha-pinene co-treated with Ozone]] which results in decreased expression of and results in increased oxidation of BTBD7 mRNA (PMID 32699268)
- [Acrolein co-treated with methacrylaldehyde co-treated with alpha-pinene co-treated with Ozone] results in increased oxidation of BTBD8 mRNA (PMID 32699268)
- [Air Pollutants results in increased abundance of [Acrolein co-treated with methacrylaldehyde co-treated with alpha-pinene co-treated with Ozone]] which results in increased oxidation of BTBD8 mRNA (PMID 32699268)
- [Acrolein co-treated with methacrylaldehyde co-treated with alpha-pinene co-treated with Ozone] results in decreased expression of BTRC mRNA (PMID 32699268)
- [Air Pollutants results in increased abundance of [Acrolein co-treated with methacrylaldehyde co-treated with alpha-pinene co-treated with Ozone]] which results in decreased expression of BTRC mRNA (PMID 32699268)
- [Acrolein co-treated with methacrylaldehyde co-treated with alpha-pinene co-treated with Ozone] results in increased oxidation of BUB1 mRNA (PMID 32699268)
- [Air Pollutants results in increased abundance of [Acrolein co-treated with methacrylaldehyde co-treated with alpha-pinene co-treated with Ozone]] which results in increased oxidation of BUB1 mRNA (PMID 32699268)
- [Acrolein co-treated with methacrylaldehyde co-treated with alpha-pinene co-treated with Ozone] results in increased oxidation of BUD31 mRNA (PMID 32699268)
- [Air Pollutants results in increased abundance of [Acrolein co-treated with methacrylaldehyde co-treated with alpha-pinene co-treated with Ozone]] which results in increased oxidation of BUD31 mRNA (PMID 32699268)
- [Acrolein co-treated with methacrylaldehyde co-treated with alpha-pinene co-treated with Ozone] results in increased oxidation of BZW1 mRNA (PMID 32699268)
- [Air Pollutants results in increased abundance of [Acrolein co-treated with methacrylaldehyde co-treated with alpha-pinene co-treated with Ozone]] which results in increased oxidation of BZW1 mRNA (PMID 32699268)
- [Acrolein co-treated with methacrylaldehyde co-treated with alpha-pinene co-treated with Ozone] results in increased oxidation of BZW2 mRNA (PMID 32699268)
- [Air Pollutants results in increased abundance of [Acrolein co-treated with methacrylaldehyde co-treated with alpha-pinene co-treated with Ozone]] which results in increased oxidation of BZW2 mRNA (PMID 32699268)
- [Acrolein co-treated with methacrylaldehyde co-treated with alpha-pinene co-treated with Ozone] results in increased oxidation of C1QBP mRNA (PMID 32699268)
- [Air Pollutants results in increased abundance of [Acrolein co-treated with methacrylaldehyde co-treated with alpha-pinene co-treated with Ozone]] which results in increased oxidation of C1QBP mRNA (PMID 32699268)
- [Acrolein co-treated with methacrylaldehyde co-treated with alpha-pinene co-treated with Ozone] results in increased expression of C1QTNF6 mRNA (PMID 32699268)
- [Air Pollutants results in increased abundance of [Acrolein co-treated with methacrylaldehyde co-treated with alpha-pinene co-treated with Ozone]] which results in increased expression of C1QTNF6 mRNA (PMID 32699268)
- [Acrolein co-treated with methacrylaldehyde co-treated with alpha-pinene co-treated with Ozone] results in decreased expression of C1R mRNA (PMID 32699268)
- [Air Pollutants results in increased abundance of [Acrolein co-treated with methacrylaldehyde co-treated with alpha-pinene co-treated with Ozone]] which results in decreased expression of C1R mRNA (PMID 32699268)
- [Acrolein co-treated with methacrylaldehyde co-treated with alpha-pinene co-treated with Ozone] results in increased oxidation of C1S mRNA (PMID 32699268)
- [Air Pollutants results in increased abundance of [Acrolein co-treated with methacrylaldehyde co-treated with alpha-pinene co-treated with Ozone]] which results in increased oxidation of C1S mRNA (PMID 32699268)
- [Acrolein co-treated with methacrylaldehyde co-treated with alpha-pinene co-treated with Ozone] results in decreased expression of C2CD2 mRNA (PMID 32699268)
- [Air Pollutants results in increased abundance of [Acrolein co-treated with methacrylaldehyde co-treated with alpha-pinene co-treated with Ozone]] which results in decreased expression of C2CD2 mRNA (PMID 32699268)
- [Acrolein co-treated with methacrylaldehyde co-treated with alpha-pinene co-treated with Ozone] results in increased oxidation of C4A mRNA (PMID 32699268)
- [Air Pollutants results in increased abundance of [Acrolein co-treated with methacrylaldehyde co-treated with alpha-pinene co-treated with Ozone]] which results in increased oxidation of C4A mRNA (PMID 32699268)
- [Acrolein co-treated with methacrylaldehyde co-treated with alpha-pinene co-treated with Ozone] results in increased oxidation of C4B mRNA (PMID 32699268)
- [Air Pollutants results in increased abundance of [Acrolein co-treated with methacrylaldehyde co-treated with alpha-pinene co-treated with Ozone]] which results in increased oxidation of C4B mRNA (PMID 32699268)
- [Acrolein co-treated with methacrylaldehyde co-treated with alpha-pinene co-treated with Ozone] results in decreased expression of C5ORF24 mRNA (PMID 32699268)
- [Air Pollutants results in increased abundance of [Acrolein co-treated with methacrylaldehyde co-treated with alpha-pinene co-treated with Ozone]] which results in decreased expression of C5ORF24 mRNA (PMID 32699268)
- [Acrolein co-treated with methacrylaldehyde co-treated with alpha-pinene co-treated with Ozone] results in decreased expression of CABIN1 mRNA (PMID 32699268)
- [Air Pollutants results in increased abundance of [Acrolein co-treated with methacrylaldehyde co-treated with alpha-pinene co-treated with Ozone]] which results in decreased expression of CABIN1 mRNA (PMID 32699268)
- [Acrolein co-treated with methacrylaldehyde co-treated with alpha-pinene co-treated with Ozone] results in decreased expression of CAD mRNA (PMID 32699268)
- [Air Pollutants results in increased abundance of [Acrolein co-treated with methacrylaldehyde co-treated with alpha-pinene co-treated with Ozone]] which results in decreased expression of CAD mRNA (PMID 32699268)
- [Acrolein co-treated with methacrylaldehyde co-treated with alpha-pinene co-treated with Ozone] results in increased oxidation of CALCOCO2 mRNA (PMID 32699268)
- [Air Pollutants results in increased abundance of [Acrolein co-treated with methacrylaldehyde co-treated with alpha-pinene co-treated with Ozone]] which results in increased oxidation of CALCOCO2 mRNA (PMID 32699268)
- [Acrolein co-treated with methacrylaldehyde co-treated with alpha-pinene co-treated with Ozone] results in decreased expression of CALD1 mRNA (PMID 32699268)
- [Air Pollutants results in increased abundance of [Acrolein co-treated with methacrylaldehyde co-treated with alpha-pinene co-treated with Ozone]] which results in decreased expression of CALD1 mRNA (PMID 32699268)
- [Acrolein co-treated with methacrylaldehyde co-treated with alpha-pinene co-treated with Ozone] results in increased expression of and results in increased oxidation of CALM1 mRNA (PMID 32699268)
- [Air Pollutants results in increased abundance of [Acrolein co-treated with methacrylaldehyde co-treated with alpha-pinene co-treated with Ozone]] which results in increased expression of and results in increased oxidation of CALM1 mRNA (PMID 32699268)
- [Acrolein co-treated with methacrylaldehyde co-treated with alpha-pinene co-treated with Ozone] results in decreased expression of CALM2 mRNA (PMID 32699268)
- [Air Pollutants results in increased abundance of [Acrolein co-treated with methacrylaldehyde co-treated with alpha-pinene co-treated with Ozone]] which results in decreased expression of CALM2 mRNA (PMID 32699268)
- [Acrolein co-treated with methacrylaldehyde co-treated with alpha-pinene co-treated with Ozone] results in increased oxidation of CALR mRNA (PMID 32699268)
- [Air Pollutants results in increased abundance of [Acrolein co-treated with methacrylaldehyde co-treated with alpha-pinene co-treated with Ozone]] which results in increased oxidation of CALR mRNA (PMID 32699268)
- [Acrolein co-treated with methacrylaldehyde co-treated with alpha-pinene co-treated with Ozone] results in decreased expression of CAMK4 mRNA (PMID 32699268)
- [Air Pollutants results in increased abundance of [Acrolein co-treated with methacrylaldehyde co-treated with alpha-pinene co-treated with Ozone]] which results in decreased expression of CAMK4 mRNA (PMID 32699268)
- [Acrolein co-treated with methacrylaldehyde co-treated with alpha-pinene co-treated with Ozone] results in increased oxidation of CAMKK1 mRNA (PMID 32699268)
- [Air Pollutants results in increased abundance of [Acrolein co-treated with methacrylaldehyde co-treated with alpha-pinene co-treated with Ozone]] which results in increased oxidation of CAMKK1 mRNA (PMID 32699268)
- [Acrolein co-treated with methacrylaldehyde co-treated with alpha-pinene co-treated with Ozone] results in decreased expression of CAMSAP1 mRNA (PMID 32699268)
- [Air Pollutants results in increased abundance of [Acrolein co-treated with methacrylaldehyde co-treated with alpha-pinene co-treated with Ozone]] which results in decreased expression of CAMSAP1 mRNA (PMID 32699268)
- [Acrolein co-treated with methacrylaldehyde co-treated with alpha-pinene co-treated with Ozone] results in increased expression of CANT1 mRNA (PMID 32699268)
- [Air Pollutants results in increased abundance of [Acrolein co-treated with methacrylaldehyde co-treated with alpha-pinene co-treated with Ozone]] which results in increased expression of CANT1 mRNA (PMID 32699268)
- [Acrolein co-treated with methacrylaldehyde co-treated with alpha-pinene co-treated with Ozone] results in decreased expression of and results in increased oxidation of CANX mRNA (PMID 32699268)
- [Air Pollutants results in increased abundance of [Acrolein co-treated with methacrylaldehyde co-treated with alpha-pinene co-treated with Ozone]] which results in decreased expression of and results in increased oxidation of CANX mRNA (PMID 32699268)
- [Acrolein co-treated with methacrylaldehyde co-treated with alpha-pinene co-treated with Ozone] results in increased oxidation of CAP1 mRNA (PMID 32699268)
- [Air Pollutants results in increased abundance of [Acrolein co-treated with methacrylaldehyde co-treated with alpha-pinene co-treated with Ozone]] which results in increased oxidation of CAP1 mRNA (PMID 32699268)
- [Acrolein co-treated with methacrylaldehyde co-treated with alpha-pinene co-treated with Ozone] results in increased oxidation of CAPG mRNA (PMID 32699268)
- [Air Pollutants results in increased abundance of [Acrolein co-treated with methacrylaldehyde co-treated with alpha-pinene co-treated with Ozone]] which results in increased oxidation of CAPG mRNA (PMID 32699268)
- [Acrolein co-treated with methacrylaldehyde co-treated with alpha-pinene co-treated with Ozone] results in increased oxidation of CAPN10 mRNA (PMID 32699268)
- [Air Pollutants results in increased abundance of [Acrolein co-treated with methacrylaldehyde co-treated with alpha-pinene co-treated with Ozone]] which results in increased oxidation of CAPN10 mRNA (PMID 32699268)
- [Acrolein co-treated with methacrylaldehyde co-treated with alpha-pinene co-treated with Ozone] results in increased expression of CAPN5 mRNA (PMID 32699268)
